Very-Long-Chain-Trans-23-Dehydroacyl-CoA (cpd28327) in ModelSEED biochemistry

formula C44H73N7O17P3RS, charge -4; SMILES *CCCCCCCCCCCCCCCCCCCC/C=C/C(=O)SCCNC(=O)CCNC(=O)[C@H](O)C(C)(C)COP(=O)([O-])OP(=O)([O-])OC[C@H]1O[C@@H](n2cnc3c(N)ncnc32)[C@H](O)[C@@H]1OP(=O)([O-])[O-]

Synonyms: a very-long-chain (2E)-2-enoyl-CoA; a very-long-chain trans-2,3-dehydroacyl-CoA; a very-long-chain trans-2,3-didehydroacyl-CoA; a very-long-chain trans-2-enoyl-CoA; a very-long-chain trans-didehydroacyl-CoA; a very-long-chain trans-delta2-enoyl-CoA

MetaCyc Very-Long-Chain-Trans-23-Dehydroacyl-CoA

Formed in:
- Very-Long-Chain-3-Hydroxyacyl-CoAs <=> H2O + Very-Long-Chain-Trans-23-Dehydroacyl-CoA (rxn22097, EC 4.2.1.-)
- NADP + Very-long-Chain-234-Saturated-acyl-CoAs <=> NADPH + H+ + Very-Long-Chain-Trans-23-Dehydroacyl-CoA (rxn24409, EC 1.3.1.-)
- ETF-Oxidized + Very-long-Chain-234-Saturated-acyl-CoAs <=> ETF-Reduced + Very-Long-Chain-Trans-23-Dehydroacyl-CoA (rxn41545, EC 1.3.8.9)